Curated chemical-gene interactions, Comparative Toxicogenomics Database
Organism: Homo sapiens

The compound results in decreased activity of protein:
- CYP2C19, CYP2C9, CYP2D6, CYP3A4 (PMID 29753067)

Compound: sophoranone (MeSH C461819)
